Possible Homo sapiens genes, matched automatically to the figure's text: SOX2, SOX10, MPZ, MBP
Possible Mus musculus genes, matched automatically to the figure's text: Sox2, Sox10, Mpz, Mbp

Caption: The major transcription factors involved in the promyelinating to myelinating transition are depicted with their regulatory relationship. Arrows indicate activation while blunt lines indicate repression. This regulatory pathway culminates in induction of several genes in myelinating Schwann cells, such as Myelin protein zero (Mpz), Myelin basic protein (Mbp), Connexin 32 (Cx32), and HMG CoA reductase. See text for further details.
Paper: The molecular machinery of myelin gene transcription in Schwann cells. John Svaren, et al. Glia. ;56(14):1541-1551. PMC2930200, F1
Pathway figure: Molecular machinery of myelin gene transcription in Schwann cells
